Equation: dATP + H2O = dAMP + diphosphate + H(+)
Left side:
- dATP [dATP(4−)]: CHEBI:61404; formula C10H12N5O12P3, charge -4; SMILES Nc1ncnc2c1ncn2[C@H]1C[C@H](O)[C@@H](COP(=O)([O-])OP(=O)([O-])OP(=O)([O-])[O-])O1
- H2O [water]: CHEBI:15377; formula H2O, charge 0; SMILES O
Right side:
- dAMP [2'-deoxyadenosine 5'-monophosphate(2−)]: CHEBI:58245; formula C10H12N5O6P, charge -2; SMILES Nc1ncnc2c1ncn2[C@H]1C[C@H](O)[C@@H](COP(=O)([O-])[O-])O1
- diphosphate [diphosphate(3−)]: CHEBI:33019; formula HO7P2, charge -3; SMILES O=P([O-])([O-])OP(=O)([O-])O
- H(+) [hydron]: CHEBI:15378; formula H, charge 1; SMILES [H+]
Reaction SMILES (left to right): NC1=NC=NC2=C1N=CN2[C@H]1C[C@H](O)[C@@H](COP(=O)([O-])OP(=O)([O-])OP(=O)([O-])[O-])O1.[H]O[H]>>NC1=NC=NC2=C1N=CN2[C@H]1C[C@H](O)[C@@H](COP(=O)([O-])[O-])O1.O=P([O-])([O-])OP(=O)([O-])O.[H+]
Status: approved, chemically balanced.
Specific form of: a 2'-deoxyribonucleoside 5'-triphosphate + H2O = a 2'-deoxyribonucleoside 5'-phosphate + diphosphate + H(+) (RHEA:44644)

Enzymes curated in Swiss-Prot (3 proteins, 3 organisms):
- Acinetobacter phage SH-Ab 15497: SHab15497_00040 (A0A2H5BHG5; experimental; PMID:33926954)
- Cyanophage S-2L (Cyanobacteria phage S-2L): S2L_23 (A0A7U3TBV3; by similarity)
- Salmonella phage PMBT28: (A0A2L0V161; by similarity)

Literature: PMID:33926954, PMID:12218018

Enzyme classification: EC 3.6.1.9, nucleotide diphosphatase
Gene Ontology function: GO:0008828 dATP diphosphatase activity
Cross-references: EcoCyc RXN0-384; MetaCyc RXN0-384
Rhea entry RHEA:28334.
